A pathway in Bos taurus.

Steps of the pathway:
- RAD52 is linked to BRCA2
- Strand invasion -> RAD54B

Also drawn, without a connecting line: ATM; RPA1; RAD51; BRCA2; RAD52

Gene products (13): POLD3, RAD51, BRCA2, RPA1, NBN, RAD52, POLD4, ATM, RAD54B, MRE11, POLD1, POLD2, RAD50

This is the pathway: Homologous recombination
Bos taurus pathway, WikiPathways WP1036
This pathway was inferred from Homo sapiens pathway WP186 with a 100.0% conversion rate.
Classified as: homologous recombination pathway of double-strand break repair

Homologous recombination, also known as general recombination, is a type of genetic recombination in which nucleotide sequences are exchanged between two similar or identical strands of DNA.

Source: Wikipedia

Diagram labels: Damaged chromatid; Sister chromatid; Pol-delta
References:
- Bruce Alberts et al. (2002) Molecular Biology of the Cell, 4th edition http://www.ncbi.nlm.nih.gov/bookshelf/br.fcgi?book=mboc4&part=A747#A845.